Doc2g (MGI:MGI:1926250)
GO-CAM causal activity model. Organism: Mus musculus.

Annotated activities:
- Doc2g acts causally upstream of or within spontaneous neurotransmitter secretion [genetic interaction: PMID 21521611]